Endothelial cell dysfunction leading to thromboinflammation
Adverse outcome pathway 412, AOP-Wiki
OECD status: Under Development

Events in order:
1. Key event: Endothelial cell dysfunction [cellular level]
2. Key event: Release, Cytokine [cellular level]
3. Key event: Platelet activation, Increased [cellular level]
4. Key event: Neutrophil activation, Increased [cellular level]
5. Key event: Platelet-neutrophil interactions, Increased [cellular level]
6. Adverse outcome: Thromboinflammation, Increased [organ level]

Causal links:
- Endothelial cell dysfunction leads to Release, Cytokine (adjacent)
- Release, Cytokine leads to Platelet activation, Increased (adjacent)
- Release, Cytokine leads to Neutrophil activation, Increased (adjacent)
- Platelet activation, Increased leads to Platelet-neutrophil interactions, Increased (adjacent)
- Neutrophil activation, Increased leads to Platelet-neutrophil interactions, Increased (adjacent)
- Platelet-neutrophil interactions, Increased leads to Thromboinflammation, Increased (adjacent)